Text mining of the figure suggests these Homo sapiens genes: EIF2A, EIF2AK2, RNASEL

Caption: Schematic of the Antiviral and Antibacterial Mechanisms of Key ISGs. MX–TRIM–mediated antiviral and pro-apoptotic pathway. KR/eIF2AK2-dependent translation inhibition and inflammatory signaling. OAS–2-5A synthetase–RNase L antiviral and antibacterial pathway. IFIT and IFITM Dual-Layer defense
Paper: Unraveling the Biology of Interferon-Stimulated Genes: Mechanisms, Functions, and Clinical Implications. Xixi Gao, et al. Infect Drug Resist. 2026;19(NA). PMC12998475, F1
Pathway figure: The Antiviral and Antibacterial Mechanisms of Key ISGs
